Chorismate biosynthesis in Thermoanaerobacter pseudethanolicus (strain ATCC 33223 / 39E) (Clostridium thermohydrosulfuricum)

Class: Metabolic intermediate biosynthesis

Sub-pathway: chorismate from D-erythrose 4-phosphate and phosphoenolpyruvate
Step 2 of 7: 3-dehydroquinate synthase, gene aroB (Teth39_0982), UniProt B0K924, EC 4.2.3.4
  7-phospho-2-dehydro-3-deoxy-D-arabino-heptonate = 3-dehydroquinate + phosphate [RHEA:21968]
  Cofactors: Co(2+), Zn(2+), NAD(+)
  Location: Cytoplasm
  Evidence for the pathway: by sequence model
Step 3 of 7: 3-dehydroquinate dehydratase, gene aroQ (Teth39_1084), UniProt B0K9C6, EC 4.2.1.10
  3-dehydroquinate = 3-dehydroshikimate + H2O [RHEA:21096]
  Function: Catalyzes a trans-dehydration via an enolate intermediate.
  Evidence for the pathway: by sequence model
Step 5 of 7: Shikimate kinase, gene aroK (Teth39_1080), UniProt B0K9C2, EC 2.7.1.71
  shikimate + ATP = 3-phosphoshikimate + ADP + H(+) [RHEA:13121]
  Cofactors: Mg(2+)
  Location: Cytoplasm
  Evidence for the pathway: by sequence model
Step 6 of 7: 3-phosphoshikimate 1-carboxyvinyltransferase, gene aroA (Teth39_0986), UniProt B0K928, EC 2.5.1.19
  3-phosphoshikimate + phosphoenolpyruvate => 5-O-(1-carboxyvinyl)-3-phosphoshikimate + phosphate [RHEA:21256]
  Location: Cytoplasm
  Function: Catalyzes the transfer of the enolpyruvyl moiety of phosphoenolpyruvate (PEP) to the 5-hydroxyl of shikimate-3-phosphate (S3P) to produce enolpyruvyl shikimate-3-phosphate and inorganic phosphate.
  Evidence for the pathway: by sequence model
Step 7 of 7: Chorismate synthase, gene aroC (Teth39_0766), UniProt B0K8B2, EC 4.2.3.5
  5-O-(1-carboxyvinyl)-3-phosphoshikimate = chorismate + phosphate [RHEA:21020]
  Cofactors: FMNH2
  Evidence for the pathway: by sequence model
